Curated chemical-gene interactions, Comparative Toxicogenomics Database
Organism: Homo sapiens

The compound results in increased expression of mRNA:
- DGAT1, FABP1, FASN, GPAM, HMOX1, NFE2L2, NQO1, PPARG, SCD, SREBF1 (PMID 30253173)

The compound results in increased phosphorylation of protein:
- IKBKB, IRS1, RELA (PMID 23504962)
- EIF2AK3, ERN1 (PMID 23576437)
- EIF2S1 (PMID 22898769)

The compound results in decreased expression of mRNA:
- CPT1A, PPARA (PMID 30253173)
- NAMPT, SIRT1 (PMID 20068143)
- CYP3A4 (PMID 31132328)

The compound results in increased expression of protein:
- EPHX2, HSPA5 (PMID 23576437)
- DDIT3 (PMID 30253173)

The compound results in increased secretion of protein:
- IL6, TNF (PMID 23504962)

The compound binds to protein:
- FASN (PMID 17847090)

The compound affects the localization of protein:
- NFE2L2 (PMID 30253173)

The compound results in increased acetylation of protein:
- TP53 (PMID 20068143)

The compound results in increased splicing of mRNA:
- XBP1 (PMID 30253173)

Interactions in context:
- Exenatide inhibits the reaction [the compound results in decreased expression of CPT1A mRNA] (PMID 30253173)
- Exenatide inhibits the reaction [the compound results in increased expression of DDIT3 protein] (PMID 30253173)
- Exenatide inhibits the reaction [the compound results in increased expression of DGAT1 mRNA] (PMID 30253173)
- the compound affects the reaction [NFE2L2 protein affects the expression of DGAT1 mRNA] (PMID 30253173)
- 1-(1-methanesulfonylpiperidin-4-yl)-3-(4-trifluoromethoxyphenyl)urea inhibits the reaction [the compound results in increased phosphorylation of EIF2AK3 protein] (PMID 23576437)
- Exenatide inhibits the reaction [the compound results in increased phosphorylation of EIF2AK3 protein] (PMID 30253173)
- 1-(1-methanesulfonylpiperidin-4-yl)-3-(4-trifluoromethoxyphenyl)urea inhibits the reaction [the compound results in increased phosphorylation of EIF2S1 protein] (PMID 23576437)
- Exenatide inhibits the reaction [the compound results in increased phosphorylation of EIF2S1 protein] (PMID 30253173)
- 1-(1-methanesulfonylpiperidin-4-yl)-3-(4-trifluoromethoxyphenyl)urea inhibits the reaction [the compound results in increased phosphorylation of ERN1 protein] (PMID 23576437)
- Exenatide inhibits the reaction [the compound results in increased phosphorylation of ERN1 protein] (PMID 30253173)
- Exenatide inhibits the reaction [the compound results in increased expression of FABP1 mRNA] (PMID 30253173)
- Exenatide inhibits the reaction [the compound results in increased expression of FASN mRNA] (PMID 30253173)
- Exenatide inhibits the reaction [the compound results in increased expression of GPAM mRNA] (PMID 30253173)
- Exenatide inhibits the reaction [the compound results in increased expression of HMOX1 mRNA] (PMID 30253173)
- Exenatide inhibits the reaction [the compound results in increased expression of HSPA5 protein] (PMID 30253173)
- quercetin 3-O-glucuronide inhibits the reaction [the compound results in increased phosphorylation of IKBKB protein] (PMID 23504962)
- Quercetin inhibits the reaction [the compound results in increased phosphorylation of IKBKB protein] (PMID 23504962)
- Sodium Salicylate inhibits the reaction [the compound results in increased phosphorylation of IKBKB protein] (PMID 23504962)
- quercetin 3-O-glucuronide inhibits the reaction [the compound results in increased secretion of IL6 protein] (PMID 23504962)
- Quercetin inhibits the reaction [the compound results in increased secretion of IL6 protein] (PMID 23504962)
- Sodium Salicylate inhibits the reaction [the compound results in increased secretion of IL6 protein] (PMID 23504962)
- Estradiol promotes the reaction [INS protein results in decreased oxidation of the compound] (PMID 21632903)
- INS protein results in decreased oxidation of the compound (PMID 21632903)
- the compound inhibits the reaction [INS protein results in increased chemical synthesis of Nitric Oxide] (PMID 23504962)
- the compound inhibits the reaction [INS protein results in increased phosphorylation of IRS1 protein] (PMID 23504962)
- the compound inhibits the reaction [INS protein results in increased phosphorylation of NOS3 protein] (PMID 23504962)
- the compound inhibits the reaction [INS protein results in increased uptake of Deoxyglucose] (PMID 30213948)
- quercetin 3-O-glucuronide inhibits the reaction [the compound inhibits the reaction [INS protein results in increased chemical synthesis of Nitric Oxide]] (PMID 23504962)
- quercetin 3-O-glucuronide inhibits the reaction [the compound inhibits the reaction [INS protein results in increased phosphorylation of IRS1 protein]] (PMID 23504962)
- quercetin 3-O-glucuronide inhibits the reaction [the compound inhibits the reaction [INS protein results in increased phosphorylation of NOS3 protein]] (PMID 23504962)
- Quercetin inhibits the reaction [the compound inhibits the reaction [INS protein results in increased chemical synthesis of Nitric Oxide]] (PMID 23504962)
- Quercetin inhibits the reaction [the compound inhibits the reaction [INS protein results in increased phosphorylation of IRS1 protein]] (PMID 23504962)
- Quercetin inhibits the reaction [the compound inhibits the reaction [INS protein results in increased phosphorylation of NOS3 protein]] (PMID 23504962)
- Sodium Salicylate inhibits the reaction [the compound inhibits the reaction [INS protein results in increased chemical synthesis of Nitric Oxide]] (PMID 23504962)
- Sodium Salicylate inhibits the reaction [the compound inhibits the reaction [INS protein results in increased phosphorylation of IRS1 protein]] (PMID 23504962)
- Sodium Salicylate inhibits the reaction [the compound inhibits the reaction [INS protein results in increased phosphorylation of NOS3 protein]] (PMID 23504962)
- Testosterone promotes the reaction [INS protein results in decreased oxidation of the compound] (PMID 21632903)
- quercetin 3-O-glucuronide inhibits the reaction [the compound results in increased phosphorylation of IRS1 protein] (PMID 23504962)
- Quercetin inhibits the reaction [the compound results in increased phosphorylation of IRS1 protein] (PMID 23504962)
- Sodium Salicylate inhibits the reaction [the compound results in increased phosphorylation of IRS1 protein] (PMID 23504962)
- Exenatide inhibits the reaction [the compound affects the localization of NFE2L2 protein] (PMID 30253173)
- Exenatide inhibits the reaction [the compound results in increased expression of NFE2L2 mRNA] (PMID 30253173)
- Exenatide inhibits the reaction [the compound results in increased expression of NQO1 mRNA] (PMID 30253173)
- the compound results in increased expression of and affects the localization of NR1I2 protein (PMID 31132328)
- Exenatide inhibits the reaction [the compound results in decreased expression of PPARA mRNA] (PMID 30253173)
- Exenatide inhibits the reaction [the compound results in increased expression of PPARG mRNA] (PMID 30253173)
- quercetin 3-O-glucuronide inhibits the reaction [the compound results in increased phosphorylation of RELA protein] (PMID 23504962)
- Quercetin inhibits the reaction [the compound results in increased phosphorylation of RELA protein] (PMID 23504962)
- Sodium Salicylate inhibits the reaction [the compound results in increased phosphorylation of RELA protein] (PMID 23504962)
- Exenatide inhibits the reaction [the compound results in increased expression of SCD1 mRNA] (PMID 30253173)
- SIRT1 protein promotes the reaction [Resveratrol inhibits the reaction [the compound results in increased acetylation of TP53 protein]] (PMID 20068143)
- Exenatide inhibits the reaction [the compound results in increased expression of SREBF1 mRNA] (PMID 30253173)
- quercetin 3-O-glucuronide inhibits the reaction [the compound results in increased secretion of TNF protein] (PMID 23504962)
- Quercetin inhibits the reaction [the compound results in increased secretion of TNF protein] (PMID 23504962)
- Sodium Salicylate inhibits the reaction [the compound results in increased secretion of TNF protein] (PMID 23504962)
- Resveratrol inhibits the reaction [the compound results in increased acetylation of TP53 protein] (PMID 20068143)
- Exenatide inhibits the reaction [the compound results in increased splicing of XBP1 mRNA] (PMID 30253173)

Effects on cell and tissue processes:
- the compound inhibits the reaction [INS protein results in increased activation of protein kinase B activity], in Human Umbilical Vein Endothelial Cells (PMID 23504962)
- quercetin 3-O-glucuronide inhibits the reaction [the compound inhibits the reaction [INS protein results in increased activation of protein kinase B activity]], in Human Umbilical Vein Endothelial Cells (PMID 23504962)
- Quercetin inhibits the reaction [the compound inhibits the reaction [INS protein results in increased activation of protein kinase B activity]], in Human Umbilical Vein Endothelial Cells (PMID 23504962)
- Sodium Salicylate inhibits the reaction [the compound inhibits the reaction [INS protein results in increased activation of protein kinase B activity]], in Human Umbilical Vein Endothelial Cells (PMID 23504962)
- the compound results in increased cell-cell adhesion, in Monocytes, Cell Line, Tumor (PMID 28025169)
- the compound results in increased cell death, in Human Umbilical Vein Endothelial Cells (PMID 28025169)
- Exenatide inhibits the reaction [the compound results in decreased cell growth], in Hep G2 Cells (PMID 30253173)
- the compound results in decreased cell growth, in Hep G2 Cells (PMID 30253173)
- Fusaric Acid promotes the reaction [the compound results in decreased cellular metabolic process], in Hep G2 Cells (PMID 31654802)
- the compound results in decreased cellular metabolic process, in Hep G2 Cells (PMID 31654802)
- Exenatide analog inhibits the reaction [Exenatide inhibits the reaction [the compound results in increased lipid droplet formation]], in Hep G2 Cells, Intracellular Space (PMID 30253173)
- Exenatide inhibits the reaction [the compound results in increased lipid droplet formation], in Hep G2 Cells, Intracellular Space (PMID 30253173)
- the compound results in increased lipid droplet formation, in Hep G2 Cells, Intracellular Space (PMID 30253173, 31132328)
- Glutathione inhibits the reaction [the compound results in increased positive regulation of I-kappaB kinase/NF-kappaB signaling], in Human Umbilical Vein Endothelial Cells (PMID 23504962)
- the compound results in increased positive regulation of I-kappaB kinase/NF-kappaB signaling, in Human Umbilical Vein Endothelial Cells (PMID 23504962)
- quercetin 3-O-glucuronide inhibits the reaction [the compound results in increased positive regulation of I-kappaB kinase/NF-kappaB signaling], in Human Umbilical Vein Endothelial Cells (PMID 23504962)
- Quercetin inhibits the reaction [the compound results in increased positive regulation of I-kappaB kinase/NF-kappaB signaling], in Human Umbilical Vein Endothelial Cells (PMID 23504962)
- Glutathione inhibits the reaction [the compound results in decreased positive regulation of mitochondrial membrane potential], in Human Umbilical Vein Endothelial Cells (PMID 23504962)
- mitoquinone inhibits the reaction [the compound results in decreased positive regulation of mitochondrial membrane potential], in Human Umbilical Vein Endothelial Cells (PMID 23504962)
- the compound results in decreased positive regulation of mitochondrial membrane potential, in Human Umbilical Vein Endothelial Cells (PMID 23504962)
- quercetin 3-O-glucuronide inhibits the reaction [the compound results in decreased positive regulation of mitochondrial membrane potential], in Human Umbilical Vein Endothelial Cells (PMID 23504962)
- Quercetin inhibits the reaction [the compound results in decreased positive regulation of mitochondrial membrane potential], in Human Umbilical Vein Endothelial Cells (PMID 23504962)
- Glutathione inhibits the reaction [the compound results in increased positive regulation of reactive oxygen species biosynthetic process], in Human Umbilical Vein Endothelial Cells (PMID 23504962)
- the compound results in increased positive regulation of reactive oxygen species biosynthetic process, in Human Umbilical Vein Endothelial Cells (PMID 23504962)
- quercetin 3-O-glucuronide inhibits the reaction [the compound results in increased positive regulation of reactive oxygen species biosynthetic process], in Human Umbilical Vein Endothelial Cells (PMID 23504962)
- Quercetin inhibits the reaction [the compound results in increased positive regulation of reactive oxygen species biosynthetic process], in Human Umbilical Vein Endothelial Cells (PMID 23504962)
- the compound affects regulation of glucose metabolic process, in Muscle, Skeletal, Cells, Cultured (PMID 22898769)
- the compound results in increased triglyceride biosynthetic process, in Hep G2 Cells, Intracellular Space (PMID 31132328)

Compound: Palmitates (MeSH D010168)
